Reaction: CDP-L-ribitol + 4-O-[di(2R)-glycerylphospho]-N-acetyl-beta-D-mannosaminyl-(1->4)-N-acetyl-alpha-D-glucosaminyl di-trans,octa-cis-undecaprenyl diphosphate = CMP + (Rib-ol-P)n-(Rib-ol)-P-Gro-P-Gro-P-ManNAc-GlcNAc-PP-undecaprenol
Not balanced or not checked.
Compounds:
- CDP-L-ribitol (MNXM1092685; chebi:57608), C14H23N3O15P2, charge -2, SMILES NC1=NC(=O)N([C@@H]2O[C@H](COP(=O)([O-])OP(=O)([O-])OC[C@@H](O)[C@@H](O)[C@@H](O)CO)[C@@H](O)[C@H]2O)C=C1
- 4-O-[di(2R)-glycerylphospho]-N-acetyl-beta-D-mannosaminyl-(1->4)-N-acetyl-alpha-D-glucosaminyl di-trans,octa-cis-undecaprenyl diphosphate (MNXM1368594; chebi:133867), C77H128N2O27P4, charge -4, SMILES CC(=O)N[C@@H]1[C@H](O[C@H]2[C@H](O)[C@@H](NC(C)=O)[C@@H](OP(=O)([O-])OP(=O)([O-])OC/C=C(/C)CC/C=C(/C)CC/C=C(/C)CC/C=C(/C)CC/C=C(/C)CC/C=C(/C)CC/C=C(/C)CC/C=C(/C)CC/C=C(\C)CC/C=C(\C)CCC=C(C)C)O[C@@H]2CO)O[C@H](CO)[C@@H](OP(=O)([O-])OC[C@H](O)COP(=O)([O-])OC[C@H](O)CO)[C@@H]1O
- CMP (MNXM1103302; chebi:60377), C9H12N3O8P, charge -2, SMILES NC1=NC(=O)N([C@@H]2O[C@H](COP(=O)([O-])[O-])[C@@H](O)[C@H]2O)C=C1
- (Rib-ol-P)n-(Rib-ol)-P-Gro-P-Gro-P-ManNAc-GlcNAc-PP-undecaprenol (MNXM163999; metacycM:CPD-19303), C87H147N2O40P6*, charge -6, SMILES [*]C[C@H](O)[C@H](O)[C@H](O)COP(=O)([O-])OC[C@H](O)[C@H](O)[C@H](O)COP(=O)([O-])OC[C@@H](O)COP(=O)([O-])OC[C@@H](O)COP(=O)([O-])O[C@H]1[C@H](O)[C@H](NC(C)=O)[C@H](OC2[C@@H](CO)O[C@H](OP(=O)([O-])OP(=O)([O-])OC/C=C(/C)CC/C=C(/C)CC/C=C(/C)CC/C=C(/C)CC/C=C(/C)CC/C=C(/C)CC/C=C(/C)CC/C=C(/C)CC/C=C(\C)CC/C=C(\C)CCC=C(C)C)[C@H](NC(C)=O)[C@H]2O)O[C@@H]1CO

The same reaction in each source database:
- ModelSEED: CDP-ribitol + 4-O-[(2R)-glycerophospho]2-N-acetyl-beta-D-mannosaminyl-(1->4)-N-acetyl-alpha-D-glucosaminyl-diphospho-ditrans,octacis-undecaprenol = CMP + H+ + CPD-19303

Names: CDP-ribitol ribitolphosphotransferase
EC numbers: 2.7.8.14 (CDP-ribitol ribitolphosphotransferase)
Source identifiers: ModelSEED rxn40523
MetaNetX MNXR183526
